Stabilization and expansion of the E-cadherin adherens junction
Signed pathway graph from NCI-PID. Organism: Homo sapiens.

E-cadherin/Ca2+/beta catenin/alpha catenin/p120 catenin activates or gives rise to (+) RhoA/GTP; ACTN1; STX4; KIF3C; PIP5K1C; VCL; Myosin VI; MGAT3; ZYX; SEC6/SEC8; PLEKHA7
E-cadherin/Ca2+/beta catenin/alpha catenin/p120 catenin promotes (+) epithelial cell differentiation (process); cortical microtubule organization (process)
E-cadherin/Ca2+/beta catenin/alpha catenin/p120 catenin suppresses (-) Wnt receptor signaling pathway (process)
PLEKHA7 activates or gives rise to (+) KIAA1543
KIAA1543 promotes (+) adherens junction assembly (process)
ZYX activates or gives rise to (+) VASP
MGAT3 promotes (+) regulation of calcium-dependent cell-cell adhesion (process)
Myosin VI activates or gives rise to (+) VCL
VCL promotes (+) regulation of cell-cell adhesion (process); actin cytoskeleton organization (process)
PIP5K1C activates or gives rise to (+) PI-4-5-P2
KIF3C promotes (+) adherens junction assembly (process)
STX4 activates or gives rise to (+) AQP3
STX4 promotes (+) establishment of epithelial cell apical/basal polarity (process)
ACTN1 activates or gives rise to (+) LPP
LPP activates or gives rise to (+) VASP
VASP promotes (+) actin cable formation (process)
Ephrin A1/EPHA2 is a complex of E-cadherin/Ca2+/beta catenin/alpha catenin/p120 catenin, Ephrin A1/EPHA2
ARF6/GTP activates or gives rise to (+) GTP; ARF6/GDP
RhoA/GDP activates or gives rise to (+) GDP; RhoA/GTP
ABI1/Sra1/Nap1 activates or gives rise to (+) DIAPH1
EGFR/EGFR/EGF/EGF is a complex of E-cadherin/Ca2+/beta catenin/alpha catenin/p120 catenin, EGF, EGFR
IGF-1R heterotetramer/IGF1 is a complex of E-cadherin/Ca2+/beta catenin/alpha catenin/p120 catenin, IGF-1R heterotetramer, IGF1
E-cadherin/Ca2+/beta catenin/alpha catenin/p120 catenin/EPLIN is a complex of LIMA1, E-cadherin/Ca2+/beta catenin/alpha catenin/p120 catenin
HGF/MET is a complex of E-cadherin/Ca2+/beta catenin/alpha catenin/p120 catenin, MET, HGF
Ephrin A1/EPHA2/NCK1/GIT1 is a complex of NCK1/GIT1, Ephrin A1/EPHA2
Ephrin A1/EPHA2/NCK1/GIT1 activates or gives rise to (+) ARF6/GDP
PI-4-P activates or gives rise to (+) PI-4-5-P2
PI-4-5-P2 activates or gives rise to (+) exocyst
PI-4-5-P2 promotes (+) adherens junction assembly (process)
E-cadherin/Ca2+/beta catenin/alpha catenin/p120 catenin/EPLIN/cortical actin cytoskeleton is a complex of cortical actin cytoskeleton, E-cadherin/Ca2+/beta catenin/alpha catenin/p120 catenin/EPLIN
E-cadherin/Ca2+/beta catenin/alpha catenin/p120 catenin/EPLIN/cortical actin cytoskeleton promotes (+) cortical actin cytoskeleton stabilization (process); adherens junction organization (process)
microtubule-based movement activates or gives rise to (+) AQP3
nectin-2(dimer)/I-afadin/I-afadin/nectin-2(dimer/I-afadin/I-afadin activates or gives rise to (+) SEC6/SEC8
SEC6/SEC8 activates or gives rise to (+) AQP3
SEC6/SEC8 promotes (+) establishment of epithelial cell apical/basal polarity (process)
DIAPH1 promotes (+) adherens junction assembly (process); actin cable formation (process)
GDP activates or gives rise to (+) GTP; ARF6/GDP
GTP activates or gives rise to (+) GDP; RhoA/GTP
RhoA/GTP activates or gives rise to (+) ROCK1; DIAPH1
ROCK1 activates or gives rise to (+) myosin II complex; ENAH
ENAH promotes (+) actin cable formation (process)
myosin II complex promotes (+) adherens junction organization (process); regulation of cell-cell adhesion (process)
AQP3 activates or gives rise to (+) AQP5
AQP5 activates or gives rise to (+) AQP5; AQP3

Genes (27): ABI1, ACTN1, AQP3, AQP5, ARF6, CAMSAP3, DIAPH1, EGF, EGFR, ENAH, EPHA2, GIT1, HGF, IGF1, KIF3C, LIMA1, LPP, MET, MGAT3, NCK1, PIP5K1C, PLEKHA7, ROCK1, STX4, VASP, VCL, ZYX